Curated chemical-gene interactions, Comparative Toxicogenomics Database (part 4 of 5)
Organism: Mus musculus

- [diethyl phthalate co-treated with Diethylhexyl Phthalate co-treated with diisononyl phthalate co-treated with Dibutyl Phthalate co-treated with the compound co-treated with butylbenzyl phthalate] affects the expression of PDGFC mRNA (PMID 39150890)
- [diethyl phthalate co-treated with Diethylhexyl Phthalate co-treated with diisononyl phthalate co-treated with Dibutyl Phthalate co-treated with the compound co-treated with butylbenzyl phthalate] results in increased expression of PDK4 mRNA (PMID 39150890)
- [diethyl phthalate co-treated with Diethylhexyl Phthalate co-treated with diisononyl phthalate co-treated with Dibutyl Phthalate co-treated with the compound co-treated with butylbenzyl phthalate] affects the expression of PDZRN3 mRNA (PMID 39150890)
- [diethyl phthalate co-treated with Diethylhexyl Phthalate co-treated with diisononyl phthalate co-treated with Dibutyl Phthalate co-treated with the compound co-treated with butylbenzyl phthalate] affects the expression of PEG13 mRNA (PMID 39150890)
- [diethyl phthalate co-treated with Diethylhexyl Phthalate co-treated with diisononyl phthalate co-treated with Dibutyl Phthalate co-treated with the compound co-treated with butylbenzyl phthalate] affects the expression of PER1 mRNA (PMID 39150890)
- [diethyl phthalate co-treated with Diethylhexyl Phthalate co-treated with diisononyl phthalate co-treated with Dibutyl Phthalate co-treated with the compound co-treated with butylbenzyl phthalate] affects the expression of PEX5L mRNA (PMID 39150890)
- [diethyl phthalate co-treated with Diethylhexyl Phthalate co-treated with diisononyl phthalate co-treated with Dibutyl Phthalate co-treated with the compound co-treated with butylbenzyl phthalate] affects the expression of PFN2 mRNA (PMID 39150890)
- [diethyl phthalate co-treated with Diethylhexyl Phthalate co-treated with diisononyl phthalate co-treated with Dibutyl Phthalate co-treated with the compound co-treated with butylbenzyl phthalate] affects the expression of PHOSPHO1 mRNA (PMID 39150890)
- [diethyl phthalate co-treated with Diethylhexyl Phthalate co-treated with diisononyl phthalate co-treated with Dibutyl Phthalate co-treated with the compound co-treated with butylbenzyl phthalate] affects the expression of PHTF1 mRNA (PMID 39150890)
- [diethyl phthalate co-treated with Diethylhexyl Phthalate co-treated with diisononyl phthalate co-treated with Dibutyl Phthalate co-treated with the compound co-treated with butylbenzyl phthalate] affects the expression of PLAU mRNA (PMID 39150890)
- [diethyl phthalate co-treated with Diethylhexyl Phthalate co-treated with diisononyl phthalate co-treated with Dibutyl Phthalate co-treated with the compound co-treated with butylbenzyl phthalate] affects the expression of PLCL2 mRNA (PMID 39150890)
- [diethyl phthalate co-treated with Dibutyl Phthalate co-treated with the compound co-treated with Diethylhexyl Phthalate co-treated with butylbenzyl phthalate co-treated with diisononyl phthalate] results in increased expression of PLIN1 mRNA (PMID 37021957)
- [diethyl phthalate co-treated with Diethylhexyl Phthalate co-treated with diisononyl phthalate co-treated with Dibutyl Phthalate co-treated with the compound co-treated with butylbenzyl phthalate] results in increased expression of PLIN1 mRNA (PMID 39150890)
- [diethyl phthalate co-treated with Diethylhexyl Phthalate co-treated with diisononyl phthalate co-treated with Dibutyl Phthalate co-treated with the compound co-treated with butylbenzyl phthalate] affects the expression of PLIN2 mRNA (PMID 39150890)
- [diethyl phthalate co-treated with Diethylhexyl Phthalate co-treated with diisononyl phthalate co-treated with Dibutyl Phthalate co-treated with the compound co-treated with butylbenzyl phthalate] affects the expression of PLIN5 mRNA (PMID 39150890)
- [diethyl phthalate co-treated with Diethylhexyl Phthalate co-treated with diisononyl phthalate co-treated with Dibutyl Phthalate co-treated with the compound co-treated with butylbenzyl phthalate] affects the expression of PLPP3 mRNA (PMID 39150890)
- [diethyl phthalate co-treated with Diethylhexyl Phthalate co-treated with diisononyl phthalate co-treated with Dibutyl Phthalate co-treated with the compound co-treated with butylbenzyl phthalate] affects the expression of PLPP7 mRNA (PMID 39150890)
- [diethyl phthalate co-treated with Diethylhexyl Phthalate co-treated with diisononyl phthalate co-treated with Dibutyl Phthalate co-treated with the compound co-treated with butylbenzyl phthalate] results in increased expression of PLTP mRNA (PMID 39150890)
- [diethyl phthalate co-treated with Diethylhexyl Phthalate co-treated with diisononyl phthalate co-treated with Dibutyl Phthalate co-treated with the compound co-treated with butylbenzyl phthalate] affects the expression of PLXNC1 mRNA (PMID 39150890)
- [diethyl phthalate co-treated with Diethylhexyl Phthalate co-treated with Dibutyl Phthalate co-treated with diisononyl phthalate co-treated with the compound co-treated with butylbenzyl phthalate] results in decreased expression of PPARA mRNA (PMID 28013214)
- [diethyl phthalate co-treated with Dibutyl Phthalate co-treated with the compound co-treated with Diethylhexyl Phthalate co-treated with butylbenzyl phthalate co-treated with diisononyl phthalate] results in decreased expression of PPARGC1A mRNA (PMID 37021957)
- [diethyl phthalate co-treated with Diethylhexyl Phthalate co-treated with diisononyl phthalate co-treated with Dibutyl Phthalate co-treated with the compound co-treated with butylbenzyl phthalate] affects the expression of PRDM1 mRNA (PMID 39150890)
- [diethyl phthalate co-treated with Diethylhexyl Phthalate co-treated with diisononyl phthalate co-treated with Dibutyl Phthalate co-treated with the compound co-treated with butylbenzyl phthalate] affects the expression of PRKAR2B mRNA (PMID 39150890)
- [diethyl phthalate co-treated with Diethylhexyl Phthalate co-treated with diisononyl phthalate co-treated with Dibutyl Phthalate co-treated with the compound co-treated with butylbenzyl phthalate] affects the expression of PROCR mRNA (PMID 39150890)
- [diethyl phthalate co-treated with Diethylhexyl Phthalate co-treated with diisononyl phthalate co-treated with Dibutyl Phthalate co-treated with the compound co-treated with butylbenzyl phthalate] affects the expression of PRSS23 mRNA (PMID 39150890)
- [diethyl phthalate co-treated with Diethylhexyl Phthalate co-treated with diisononyl phthalate co-treated with Dibutyl Phthalate co-treated with the compound co-treated with butylbenzyl phthalate] affects the expression of PRXL2A mRNA (PMID 39150890)
- [diethyl phthalate co-treated with Diethylhexyl Phthalate co-treated with diisononyl phthalate co-treated with Dibutyl Phthalate co-treated with the compound co-treated with butylbenzyl phthalate] affects the expression of PTGER2 mRNA (PMID 39150890)
- [diethyl phthalate co-treated with Diethylhexyl Phthalate co-treated with diisononyl phthalate co-treated with Dibutyl Phthalate co-treated with the compound co-treated with butylbenzyl phthalate] affects the expression of PTGS2 mRNA (PMID 39150890)
- [diethyl phthalate co-treated with Diethylhexyl Phthalate co-treated with diisononyl phthalate co-treated with Dibutyl Phthalate co-treated with the compound co-treated with butylbenzyl phthalate] affects the expression of PTPN5 mRNA (PMID 39150890)
- [diethyl phthalate co-treated with Diethylhexyl Phthalate co-treated with diisononyl phthalate co-treated with Dibutyl Phthalate co-treated with the compound co-treated with butylbenzyl phthalate] affects the expression of PTPRN mRNA (PMID 39150890)
- [diethyl phthalate co-treated with Diethylhexyl Phthalate co-treated with Dibutyl Phthalate co-treated with the compound co-treated with diisononyl phthalate co-treated with butylbenzyl phthalate] results in decreased secretion of PTX3 protein (PMID 38954831)
- [diethyl phthalate co-treated with Diethylhexyl Phthalate co-treated with diisononyl phthalate co-treated with Dibutyl Phthalate co-treated with the compound co-treated with butylbenzyl phthalate] affects the expression of RALGDS mRNA (PMID 39150890)
- [diethyl phthalate co-treated with Diethylhexyl Phthalate co-treated with diisononyl phthalate co-treated with Dibutyl Phthalate co-treated with the compound co-treated with butylbenzyl phthalate] affects the expression of RAMP1 mRNA (PMID 39150890)
- [diethyl phthalate co-treated with Diethylhexyl Phthalate co-treated with diisononyl phthalate co-treated with Dibutyl Phthalate co-treated with the compound co-treated with butylbenzyl phthalate] affects the expression of RARG mRNA (PMID 39150890)
- [diethyl phthalate co-treated with Diethylhexyl Phthalate co-treated with Dibutyl Phthalate co-treated with the compound co-treated with diisononyl phthalate co-treated with butylbenzyl phthalate] results in decreased secretion of RARRES2 protein (PMID 38954831)
- [diethyl phthalate co-treated with Diethylhexyl Phthalate co-treated with diisononyl phthalate co-treated with Dibutyl Phthalate co-treated with the compound co-treated with butylbenzyl phthalate] affects the expression of RASGEF1B mRNA (PMID 39150890)
- [diethyl phthalate co-treated with Diethylhexyl Phthalate co-treated with diisononyl phthalate co-treated with Dibutyl Phthalate co-treated with the compound co-treated with butylbenzyl phthalate] affects the expression of RASL11B mRNA (PMID 39150890)
- [diethyl phthalate co-treated with Diethylhexyl Phthalate co-treated with Dibutyl Phthalate co-treated with the compound co-treated with diisononyl phthalate co-treated with butylbenzyl phthalate] results in decreased secretion of RBP4 protein (PMID 38954831)
- [diethyl phthalate co-treated with Diethylhexyl Phthalate co-treated with diisononyl phthalate co-treated with Dibutyl Phthalate co-treated with the compound co-treated with butylbenzyl phthalate] affects the expression of RBPMS mRNA (PMID 39150890)
- [diethyl phthalate co-treated with Diethylhexyl Phthalate co-treated with diisononyl phthalate co-treated with Dibutyl Phthalate co-treated with the compound co-treated with butylbenzyl phthalate] affects the expression of RCAN2 mRNA (PMID 39150890)
- [diethyl phthalate co-treated with Diethylhexyl Phthalate co-treated with diisononyl phthalate co-treated with Dibutyl Phthalate co-treated with the compound co-treated with butylbenzyl phthalate] affects the expression of RETSAT mRNA (PMID 39150890)
- [diethyl phthalate co-treated with Diethylhexyl Phthalate co-treated with diisononyl phthalate co-treated with Dibutyl Phthalate co-treated with the compound co-treated with butylbenzyl phthalate] affects the expression of RGS2 mRNA (PMID 39150890)
- [diethyl phthalate co-treated with Diethylhexyl Phthalate co-treated with diisononyl phthalate co-treated with Dibutyl Phthalate co-treated with the compound co-treated with butylbenzyl phthalate] affects the expression of RGS4 mRNA (PMID 39150890)
- [diethyl phthalate co-treated with Diethylhexyl Phthalate co-treated with diisononyl phthalate co-treated with Dibutyl Phthalate co-treated with the compound co-treated with butylbenzyl phthalate] affects the expression of RHOX12 mRNA (PMID 39150890)
- [diethyl phthalate co-treated with Diethylhexyl Phthalate co-treated with diisononyl phthalate co-treated with Dibutyl Phthalate co-treated with the compound co-treated with butylbenzyl phthalate] affects the expression of RNF125 mRNA (PMID 39150890)
- [diethyl phthalate co-treated with Diethylhexyl Phthalate co-treated with diisononyl phthalate co-treated with Dibutyl Phthalate co-treated with the compound co-treated with butylbenzyl phthalate] affects the expression of RNF145 mRNA (PMID 39150890)
- [diethyl phthalate co-treated with Diethylhexyl Phthalate co-treated with diisononyl phthalate co-treated with Dibutyl Phthalate co-treated with the compound co-treated with butylbenzyl phthalate] affects the expression of RRAS2 mRNA (PMID 39150890)
- [diethyl phthalate co-treated with Diethylhexyl Phthalate co-treated with diisononyl phthalate co-treated with Dibutyl Phthalate co-treated with the compound co-treated with butylbenzyl phthalate] affects the expression of SAA3 mRNA (PMID 39150890)
- [diethyl phthalate co-treated with Diethylhexyl Phthalate co-treated with diisononyl phthalate co-treated with Dibutyl Phthalate co-treated with the compound co-treated with butylbenzyl phthalate] affects the expression of SAMD4B mRNA (PMID 39150890)
- [diethyl phthalate co-treated with Diethylhexyl Phthalate co-treated with diisononyl phthalate co-treated with Dibutyl Phthalate co-treated with the compound co-treated with butylbenzyl phthalate] affects the expression of SCARA5 mRNA (PMID 39150890)
- [diethyl phthalate co-treated with Diethylhexyl Phthalate co-treated with diisononyl phthalate co-treated with Dibutyl Phthalate co-treated with the compound co-treated with butylbenzyl phthalate] affects the expression of SCD4 mRNA (PMID 39150890)
- [diethyl phthalate co-treated with Diethylhexyl Phthalate co-treated with diisononyl phthalate co-treated with Dibutyl Phthalate co-treated with the compound co-treated with butylbenzyl phthalate] affects the expression of SCG5 mRNA (PMID 39150890)
- [diethyl phthalate co-treated with Diethylhexyl Phthalate co-treated with diisononyl phthalate co-treated with Dibutyl Phthalate co-treated with the compound co-treated with butylbenzyl phthalate] affects the expression of SELENOP mRNA (PMID 39150890)
- [diethyl phthalate co-treated with Diethylhexyl Phthalate co-treated with diisononyl phthalate co-treated with Dibutyl Phthalate co-treated with the compound co-treated with butylbenzyl phthalate] affects the expression of SEMA7A mRNA (PMID 39150890)
- [diethyl phthalate co-treated with Diethylhexyl Phthalate co-treated with diisononyl phthalate co-treated with Dibutyl Phthalate co-treated with the compound co-treated with butylbenzyl phthalate] affects the expression of SERPINB1A mRNA (PMID 39150890)
- [diethyl phthalate co-treated with Diethylhexyl Phthalate co-treated with diisononyl phthalate co-treated with Dibutyl Phthalate co-treated with the compound co-treated with butylbenzyl phthalate] affects the expression of SERPINB6B mRNA (PMID 39150890)
- [diethyl phthalate co-treated with Diethylhexyl Phthalate co-treated with diisononyl phthalate co-treated with Dibutyl Phthalate co-treated with the compound co-treated with butylbenzyl phthalate] affects the expression of SERPINB9E mRNA (PMID 39150890)
- [diethyl phthalate co-treated with Diethylhexyl Phthalate co-treated with Dibutyl Phthalate co-treated with the compound co-treated with diisononyl phthalate co-treated with butylbenzyl phthalate] results in decreased secretion of SERPINF1 protein (PMID 38954831)
- [diethyl phthalate co-treated with Diethylhexyl Phthalate co-treated with diisononyl phthalate co-treated with Dibutyl Phthalate co-treated with the compound co-treated with butylbenzyl phthalate] affects the expression of SERPINF1 mRNA (PMID 39150890)
- [diethyl phthalate co-treated with Diethylhexyl Phthalate co-treated with diisononyl phthalate co-treated with Dibutyl Phthalate co-treated with the compound co-treated with butylbenzyl phthalate] affects the expression of SFRP1 mRNA (PMID 39150890)
- [diethyl phthalate co-treated with Diethylhexyl Phthalate co-treated with diisononyl phthalate co-treated with Dibutyl Phthalate co-treated with the compound co-treated with butylbenzyl phthalate] affects the expression of SFRP2 mRNA (PMID 39150890)
- [diethyl phthalate co-treated with Diethylhexyl Phthalate co-treated with diisononyl phthalate co-treated with Dibutyl Phthalate co-treated with the compound co-treated with butylbenzyl phthalate] affects the expression of SH3BP4 mRNA (PMID 39150890)
- [diethyl phthalate co-treated with Diethylhexyl Phthalate co-treated with diisononyl phthalate co-treated with Dibutyl Phthalate co-treated with the compound co-treated with butylbenzyl phthalate] affects the expression of SH3BP5 mRNA (PMID 39150890)
- [diethyl phthalate co-treated with Diethylhexyl Phthalate co-treated with diisononyl phthalate co-treated with Dibutyl Phthalate co-treated with the compound co-treated with butylbenzyl phthalate] affects the expression of SH3BP5L mRNA (PMID 39150890)
- [diethyl phthalate co-treated with Diethylhexyl Phthalate co-treated with diisononyl phthalate co-treated with Dibutyl Phthalate co-treated with the compound co-treated with butylbenzyl phthalate] affects the expression of SIK1 mRNA (PMID 39150890)
- [diethyl phthalate co-treated with Diethylhexyl Phthalate co-treated with diisononyl phthalate co-treated with Dibutyl Phthalate co-treated with the compound co-treated with butylbenzyl phthalate] results in increased expression of SIX1 mRNA (PMID 40323316)
- [diethyl phthalate co-treated with Diethylhexyl Phthalate co-treated with diisononyl phthalate co-treated with Dibutyl Phthalate co-treated with the compound co-treated with butylbenzyl phthalate] affects the expression of SIX4 mRNA (PMID 39150890)
- [diethyl phthalate co-treated with Diethylhexyl Phthalate co-treated with diisononyl phthalate co-treated with Dibutyl Phthalate co-treated with the compound co-treated with butylbenzyl phthalate] affects the expression of SLAIN1 mRNA (PMID 39150890)
- [diethyl phthalate co-treated with Diethylhexyl Phthalate co-treated with diisononyl phthalate co-treated with Dibutyl Phthalate co-treated with the compound co-treated with butylbenzyl phthalate] affects the expression of SLC12A2 mRNA (PMID 39150890)
- [diethyl phthalate co-treated with Diethylhexyl Phthalate co-treated with diisononyl phthalate co-treated with Dibutyl Phthalate co-treated with the compound co-treated with butylbenzyl phthalate] affects the expression of SLC12A7 mRNA (PMID 39150890)
- [diethyl phthalate co-treated with Diethylhexyl Phthalate co-treated with diisononyl phthalate co-treated with Dibutyl Phthalate co-treated with the compound co-treated with butylbenzyl phthalate] affects the expression of SLC13A5 mRNA (PMID 39150890)
- [diethyl phthalate co-treated with Diethylhexyl Phthalate co-treated with diisononyl phthalate co-treated with Dibutyl Phthalate co-treated with the compound co-treated with butylbenzyl phthalate] affects the expression of SLC16A3 mRNA (PMID 39150890)
- [diethyl phthalate co-treated with Diethylhexyl Phthalate co-treated with diisononyl phthalate co-treated with Dibutyl Phthalate co-treated with the compound co-treated with butylbenzyl phthalate] affects the expression of SLC16A6 mRNA (PMID 39150890)
- [diethyl phthalate co-treated with Diethylhexyl Phthalate co-treated with diisononyl phthalate co-treated with Dibutyl Phthalate co-treated with the compound co-treated with butylbenzyl phthalate] affects the expression of SLC1A6 mRNA (PMID 39150890)
- [diethyl phthalate co-treated with Diethylhexyl Phthalate co-treated with diisononyl phthalate co-treated with Dibutyl Phthalate co-treated with the compound co-treated with butylbenzyl phthalate] affects the expression of SLC20A1 mRNA (PMID 39150890)
- [diethyl phthalate co-treated with Diethylhexyl Phthalate co-treated with diisononyl phthalate co-treated with Dibutyl Phthalate co-treated with the compound co-treated with butylbenzyl phthalate] affects the expression of SLC24A3 mRNA (PMID 39150890)
- [diethyl phthalate co-treated with Diethylhexyl Phthalate co-treated with diisononyl phthalate co-treated with Dibutyl Phthalate co-treated with the compound co-treated with butylbenzyl phthalate] affects the expression of SLC25A15 mRNA (PMID 39150890)
- [diethyl phthalate co-treated with Diethylhexyl Phthalate co-treated with diisononyl phthalate co-treated with Dibutyl Phthalate co-treated with the compound co-treated with butylbenzyl phthalate] affects the expression of SLC25A51 mRNA (PMID 39150890)
- [diethyl phthalate co-treated with Diethylhexyl Phthalate co-treated with diisononyl phthalate co-treated with Dibutyl Phthalate co-treated with the compound co-treated with butylbenzyl phthalate] affects the expression of SLC27A1 mRNA (PMID 39150890)
- [diethyl phthalate co-treated with Diethylhexyl Phthalate co-treated with diisononyl phthalate co-treated with Dibutyl Phthalate co-treated with the compound co-treated with butylbenzyl phthalate] affects the expression of SLC27A6 mRNA (PMID 39150890)
- [diethyl phthalate co-treated with Diethylhexyl Phthalate co-treated with diisononyl phthalate co-treated with Dibutyl Phthalate co-treated with the compound co-treated with butylbenzyl phthalate] affects the expression of SLC36A2 mRNA (PMID 39150890)
- [diethyl phthalate co-treated with Diethylhexyl Phthalate co-treated with diisononyl phthalate co-treated with Dibutyl Phthalate co-treated with the compound co-treated with butylbenzyl phthalate] affects the expression of SLC38A3 mRNA (PMID 39150890)
- [diethyl phthalate co-treated with Diethylhexyl Phthalate co-treated with diisononyl phthalate co-treated with Dibutyl Phthalate co-treated with the compound co-treated with butylbenzyl phthalate] affects the expression of SLC38A5 mRNA (PMID 39150890)
- [diethyl phthalate co-treated with Diethylhexyl Phthalate co-treated with diisononyl phthalate co-treated with Dibutyl Phthalate co-treated with the compound co-treated with butylbenzyl phthalate] affects the expression of SLC5A7 mRNA (PMID 39150890)
- [diethyl phthalate co-treated with Diethylhexyl Phthalate co-treated with diisononyl phthalate co-treated with Dibutyl Phthalate co-treated with the compound co-treated with butylbenzyl phthalate] affects the expression of SLC6A7 mRNA (PMID 39150890)
- [diethyl phthalate co-treated with Diethylhexyl Phthalate co-treated with diisononyl phthalate co-treated with Dibutyl Phthalate co-treated with the compound co-treated with butylbenzyl phthalate] affects the expression of SLC7A7 mRNA (PMID 39150890)
- [diethyl phthalate co-treated with Diethylhexyl Phthalate co-treated with diisononyl phthalate co-treated with Dibutyl Phthalate co-treated with the compound co-treated with butylbenzyl phthalate] affects the expression of SLC7A8 mRNA (PMID 39150890)
- [diethyl phthalate co-treated with Diethylhexyl Phthalate co-treated with diisononyl phthalate co-treated with Dibutyl Phthalate co-treated with the compound co-treated with butylbenzyl phthalate] affects the expression of SLC8A1 mRNA (PMID 39150890)
- [diethyl phthalate co-treated with Diethylhexyl Phthalate co-treated with diisononyl phthalate co-treated with Dibutyl Phthalate co-treated with the compound co-treated with butylbenzyl phthalate] affects the expression of SLC9A3R1 mRNA (PMID 39150890)
- [diethyl phthalate co-treated with Diethylhexyl Phthalate co-treated with diisononyl phthalate co-treated with Dibutyl Phthalate co-treated with the compound co-treated with butylbenzyl phthalate] affects the expression of SLFN2 mRNA (PMID 39150890)
- [diethyl phthalate co-treated with Diethylhexyl Phthalate co-treated with diisononyl phthalate co-treated with Dibutyl Phthalate co-treated with the compound co-treated with butylbenzyl phthalate] affects the expression of SLIT3 mRNA (PMID 39150890)
- [diethyl phthalate co-treated with Diethylhexyl Phthalate co-treated with diisononyl phthalate co-treated with Dibutyl Phthalate co-treated with the compound co-treated with butylbenzyl phthalate] affects the expression of SMAD7 mRNA (PMID 39150890)
- [diethyl phthalate co-treated with Diethylhexyl Phthalate co-treated with diisononyl phthalate co-treated with Dibutyl Phthalate co-treated with the compound co-treated with butylbenzyl phthalate] affects the expression of SMPD3 mRNA (PMID 39150890)
- [diethyl phthalate co-treated with Diethylhexyl Phthalate co-treated with diisononyl phthalate co-treated with Dibutyl Phthalate co-treated with the compound co-treated with butylbenzyl phthalate] affects the expression of SNN mRNA (PMID 39150890)
- [diethyl phthalate co-treated with Diethylhexyl Phthalate co-treated with diisononyl phthalate co-treated with Dibutyl Phthalate co-treated with the compound co-treated with butylbenzyl phthalate] affects the expression of SNTB1 mRNA (PMID 39150890)
- [diethyl phthalate co-treated with Diethylhexyl Phthalate co-treated with diisononyl phthalate co-treated with Dibutyl Phthalate co-treated with the compound co-treated with butylbenzyl phthalate] affects the expression of SOAT1 mRNA (PMID 39150890)
- [diethyl phthalate co-treated with Diethylhexyl Phthalate co-treated with diisononyl phthalate co-treated with Dibutyl Phthalate co-treated with the compound co-treated with butylbenzyl phthalate] affects the expression of SOCS3 mRNA (PMID 39150890)
- [diethyl phthalate co-treated with Dibutyl Phthalate co-treated with the compound co-treated with Diethylhexyl Phthalate co-treated with butylbenzyl phthalate co-treated with diisononyl phthalate] results in decreased expression of SOD1 mRNA (PMID 39947446)
- [diethyl phthalate co-treated with Diethylhexyl Phthalate co-treated with Dibutyl Phthalate co-treated with diisononyl phthalate co-treated with the compound co-treated with butylbenzyl phthalate] results in decreased expression of SOD1 mRNA (PMID 28013214)
- [diethyl phthalate co-treated with Diethylhexyl Phthalate co-treated with diisononyl phthalate co-treated with Dibutyl Phthalate co-treated with the compound co-treated with butylbenzyl phthalate] affects the expression of SORD mRNA (PMID 39150890)
- [diethyl phthalate co-treated with Diethylhexyl Phthalate co-treated with diisononyl phthalate co-treated with Dibutyl Phthalate co-treated with the compound co-treated with butylbenzyl phthalate] affects the expression of SOX9 mRNA (PMID 39150890)
- [diethyl phthalate co-treated with Diethylhexyl Phthalate co-treated with diisononyl phthalate co-treated with Dibutyl Phthalate co-treated with the compound co-treated with butylbenzyl phthalate] affects the expression of SPATA13 mRNA (PMID 39150890)
- [diethyl phthalate co-treated with Diethylhexyl Phthalate co-treated with diisononyl phthalate co-treated with Dibutyl Phthalate co-treated with the compound co-treated with butylbenzyl phthalate] affects the expression of SPECC1 mRNA (PMID 39150890)
- [diethyl phthalate co-treated with Diethylhexyl Phthalate co-treated with diisononyl phthalate co-treated with Dibutyl Phthalate co-treated with the compound co-treated with butylbenzyl phthalate] affects the expression of SQLE mRNA (PMID 39150890)
- [diethyl phthalate co-treated with Diethylhexyl Phthalate co-treated with diisononyl phthalate co-treated with Dibutyl Phthalate co-treated with the compound co-treated with butylbenzyl phthalate] affects the expression of SRPX2 mRNA (PMID 39150890)
- [Diethylhexyl Phthalate co-treated with Dibutyl Phthalate co-treated with diethyl phthalate co-treated with the compound co-treated with butylbenzyl phthalate co-treated with diisononyl phthalate] results in decreased expression of STAR mRNA (PMID 30802670)
- [Diethylhexyl Phthalate co-treated with diethyl phthalate co-treated with Dibutyl Phthalate co-treated with butylbenzyl phthalate co-treated with diisononyl phthalate co-treated with the compound] results in decreased expression of STAR mRNA (PMID 34597818)
- [diethyl phthalate co-treated with Dibutyl Phthalate co-treated with Diethylhexyl Phthalate co-treated with butylbenzyl phthalate co-treated with the compound co-treated with diisononyl phthalate] results in increased expression of STAR mRNA (PMID 37839492)
- [diethyl phthalate co-treated with Dibutyl Phthalate co-treated with the compound co-treated with Diethylhexyl Phthalate co-treated with butylbenzyl phthalate co-treated with diisononyl phthalate] affects the expression of STAR mRNA (PMID 39947446)
- [diethyl phthalate co-treated with Diethylhexyl Phthalate co-treated with Dibutyl Phthalate co-treated with diisononyl phthalate co-treated with the compound co-treated with butylbenzyl phthalate] results in decreased expression of STAR mRNA (PMID 28013214)
- [diethyl phthalate co-treated with Diethylhexyl Phthalate co-treated with diisononyl phthalate co-treated with Dibutyl Phthalate co-treated with the compound co-treated with butylbenzyl phthalate] affects the expression of STON2 mRNA (PMID 39150890)
- [diethyl phthalate co-treated with Diethylhexyl Phthalate co-treated with diisononyl phthalate co-treated with Dibutyl Phthalate co-treated with the compound co-treated with butylbenzyl phthalate] affects the expression of SUCLG2 mRNA (PMID 39150890)
- [diethyl phthalate co-treated with Diethylhexyl Phthalate co-treated with diisononyl phthalate co-treated with Dibutyl Phthalate co-treated with the compound co-treated with butylbenzyl phthalate] affects the expression of SULF1 mRNA (PMID 39150890)
- [diethyl phthalate co-treated with Diethylhexyl Phthalate co-treated with diisononyl phthalate co-treated with Dibutyl Phthalate co-treated with the compound co-treated with butylbenzyl phthalate] affects the expression of SYT11 mRNA (PMID 39150890)
- [diethyl phthalate co-treated with Diethylhexyl Phthalate co-treated with diisononyl phthalate co-treated with Dibutyl Phthalate co-treated with the compound co-treated with butylbenzyl phthalate] affects the expression of TBL1XR1 mRNA (PMID 39150890)

Compound: diisobutyl phthalate (MeSH C025605)
